Galactose metabolism in Aeromonas hydrophila subsp. hydrophila (strain ATCC 7966 / DSM 30187 / BCRC 13018 / CCUG 14551 / JCM 1027 / KCTC 2358 / NCIMB 9240 / NCTC 8049)

Class: Carbohydrate metabolism

Member: Galactokinase, gene galK (AHA_4105), UniProt A0KQH8, EC 2.7.1.6
  alpha-D-galactose + ATP = alpha-D-galactose 1-phosphate + ADP + H(+) [RHEA:13553]
  Location: Cytoplasm
  Function: Catalyzes the transfer of the gamma-phosphate of ATP to D-galactose to form alpha-D-galactose-1-phosphate (Gal-1-P).
  Evidence for the pathway: by sequence model
